Floral Scents and Fruit Aromas: Functions, Compositions, Biosynthesis, and Regulation
Floral Scents and Fruit Aromas: Functions, Compositions, Biosynthesis, and Regulation. Salma Mostafa, et al. Front Plant Sci. 2022;13:860157. PMC8961363, F1

Terpenoid biosynthetic pathway. Terpenoid precursors (acetyl-CoA and pyruvate) enter the MVA pathway in the cytosol to produce sesquiterpenes or the MEP pathway in plastids to generate monoterpenes, diterpenes, and carotenoids. The enzymes and intermediates of both pathways are shown. DMAPP, dimethylallyl diphosphate; FPP, farnesyl diphosphate; FPPS, farnesyl pyrophosphate synthase; GGPP, geranylgeranyl pyrophosphate; GGPS, geranylgeranyl pyrophosphate synthase; GPP, geranyl diphosphate; GPPS, geranyl diphosphate synthase; IDI, isopentenyl diphosphate isomerase; IPP, isopentenyl diphosphate; PSY, phytoene synthase; TPS, terpenoid synthase.
